Expression Profile of New Gene Markers and Signaling Pathways Involved in Immunological Processes in Human Cumulus-Oophorus Cells
Expression Profile of New Gene Markers and Signaling Pathways Involved in Immunological Processes in Human Cumulus-Oophorus Cells. Błażej Chermuła, et al. Genes (Basel). 2021 Sep;12(9):1369. PMC8472231, F8

Pathway graph of the focal adhesion signaling pathway based on the KEGG database. The green color indicates parts of the pathway that are upregulated after 7 days of human cumulus-oophorus cell culture in vitro.

Text mining of the figure suggests these Homo sapiens genes: SHE, GRB2, PTEN, RHO, VASP, ILK, CRK, CDC42, BAD, ELK1
